EC 2.1.1.366: [histone H3]-N6,N6-dimethyl-lysine9 N-methyltransferase (BRENDA) (part 2 of 2)

Expression:
- up-regulated (SETDB1 is overexpressed in a significant proportion of melanoma cases); Homo sapiens [Prashanth 2024]
- up-regulated (upregulation in non-small cell lung cancer); Mus musculus [Ueshima 2022]

Localisation:
- cytoplasm; Mus musculus, Homo sapiens [Rapone 2023, Markouli 2021]
- cytoplasm (expression is observed mainly in the cytoplasm of various human cell lines); Homo sapiens [Tachibana 2015]
- nucleus; Homo sapiens, Caenorhabditis elegans, Mus musculus [Wang 2003, Koryakov 2024, Rapone 2023, Markouli 2021]
- nucleus (combined treatment with the nuclear export inhibitor leptomycin B and the proteasome inhibitor MG132 leads to the accumulation of SETDB1 in the nucleus); Homo sapiens [Tachibana 2015]

Source tissue:
- brain; Mus musculus [Jiang 2017]
- Caco-2 cell; Homo sapiens [Lee 2020]
- embryo; Mus musculus [Mochizuki 2018]
- embryo (embryonic stem cell); Homo sapiens [Fatima 2020]
- embryonic stem cell; Homo sapiens, Mus musculus [Fatima 2020, Cruz-Tapias 2019, Kato 2018, Rapone 2023]
- femur; Mus musculus [Hu 2023]
- HCT-116 cell; Homo sapiens [Cao 2020, Lee 2020, Chandrasekaran 2024]
- HeLa cell; Homo sapiens [Fritsch 2010]
- Hep-G2 cell; Homo sapiens [Singh 2020]
- leukemia cell; Homo sapiens [de Groot 2024]
- liver; Mus musculus [Price 2020]
- lung adenocarcinoma cell; Mus musculus [Ueshima 2022]
- macrophage; Mus musculus [Hachiya 2016]
- melanoma cell; Homo sapiens, Mus musculus [Orouji 2019]
- non-small cell lung cancer cell; Mus musculus [Ueshima 2022]
- OCI-AML3 cell; Homo sapiens [de Groot 2024]
- oocyte; Mus musculus [Zeng 2019]
- pancreas; Mus musculus, Homo sapiens [Ogawa 2020]
- pancreatic ductal adenocarcinoma cell; Mus musculus, Homo sapiens [Ogawa 2020]
- spermatogonium (spermatogonial stem cell); Mus musculus [Liu 2017]
- SW-480 cell; Homo sapiens [Cao 2020, Lee 2020]
- SW-620 cell; Homo sapiens [Lee 2020]

Variants:
- C1242T (highly conserved cysteine residues, mutant has lost histone methyltransferase activity); Mus musculus [Yang 2002]
- C798L (highly conserved cysteine residues, mutant has lost histone methyltransferase activity); Mus musculus [Yang 2002]

Subunits:
- x * 145000, calculated from sequence, x * 180000, SDS-PAGE of recombinant protein; Mus musculus [Yang 2002]
- x * 180000, SDS-PAGE; Homo sapiens [Wang 2003]

Molecular weight:
- 180000 Da (gel filtration); Homo sapiens [Wang 2003]

Cloning:
- expression in Sf9 cell; Homo sapiens [Wang 2003]
- overexpression using Bac-to-Bac baculovirus expression system, expression in Escherichia coli; Homo sapiens [Chandrasekaran 2024]

Application:
- medicine (SETDB1 depletion effectively converts stem-like colorectal cancer cells into postmitotic cells and restores normal morphology in patient-derived colorectal cancer organoids. SETDB1 depletion recapitulates global gene expression profiles of normal differentiated cells by restoring the transcriptional activity of core transcription factors such as CDX2, ELF3, HNF4G, PPARG, and VDR, on their target genes); Homo sapiens [Lee 2020]
- medicine (SETDB1 expression is highly amplified in colorectal cancer. SETDB1 downregulation in SW480 and HCT116 cells reduces cell proliferation, migration, invasion, and increased colorectal cancer cells apoptosis. SETDB1 overexpression promotes colorectal cancer cells proliferation, migration, and invasion. High expression of SETDB1 is associated with a more aggressive phenotype in vitro. Cell cycle is arrested in G1 phase after SETDB1 silencing. Depletion of SETDB1 in vivo suppresses colorectal cancer cells proliferation. p21 is the target of SETDB1. After transfection with siSETDB1, expression of p21 s distinctly increased. Expression of p21 is significantly decreased after overexpression of SETDB1. SETDB1 can bind to the promoter of p21 and regulate its H3K9me3 enrichment level. Silencing of SETDB1 inhibits colorectal cancer tumorigenesis in vivo); Homo sapiens [Cao 2020]
- medicine (Setdb1 has a constant role in endogenous retrovirus silencing. Distinctive sets of endogenous retroviruses are reactivated in different types of Setdb1-deficient somatic cells, including the VL30-class of endogenous retroviruses in mouse embryonic fibroblasts. A viral defense response is induced in immortalized Setdb1 knock-out embryonic fibroblasts); Mus musculus [Kato 2018]
- medicine (expression of an inactivated form of SETDB1 in human pancreatic ductal adenocarcinoma cells with wild-type TP53 results in TP53-induced apoptosis); Homo sapiens [Ogawa 2020]
- medicine (loss of SETDB1 from pancreas accelerates formation of premalignant lesions in mice with pancreata that express activated KRAS. Expression of genes in the apoptotic pathway is upregulated and genes are regulated by p53 in SETDB1-deficient pancreata. Deletion of Setdb1 from pancreas prevents formation of pancreatic ductal adenocarcinoma, concomitant with increased apoptosis and upregulated expression of Trp53 in mice heterozygous for disruption of Trp53. Pancreata of mice with homozygous disruption of Trp53 have no increased apoptosis, and pancreatic ductal adenocarcinomas develop. SETDB1 binds to the Trp53 promoter to regulate its expression); Mus musculus [Ogawa 2020]
- medicine (overexpression of SETDB1 contributes to melanoma tumorigenesis. SETDB1 is highly amplified in melanoma cells and in the patient tumors. Increased expression of SETDB1 correlates with SETDB1 amplification and is associated with a more aggressive phenotype in in vitro and in vivo studies. SETDB1 implements its effects via regulation of thrombospondin 1, and the SET-domain of SETDB1 is essential for the maintenance of its tumorigenic activity. Inhibition of SETDB1 reduces cell growth in melanomas resistant to targeted treatments); Homo sapiens [Orouji 2019]
- medicine (overexpression of SETDB1 contributes to melanoma tumorigenesis. SETDB1 is highly amplified in melanoma cells. Increased expression of SETDB1 correlates with SETDB1 amplification and is associated with a more aggressive phenotype in in vitro and in vivo studies. SETDB1 implements its effects via regulation of thrombospondin 1, and the SET-domain of SETDB1 is essential for the maintenance of its tumorigenic activity. Inhibition of SETDB1 reduces cell growth in melanomas resistant to targeted treatments); Mus musculus [Orouji 2019]

Names used:
- ERG-associated protein with SET domain; Mus musculus [Yang 2002]
- ESET; Mus musculus [Yang 2002]
- H3K9 methyltransferase; Homo sapiens [de Groot 2024]
- H3K9-specific histone methyltransferase; Caenorhabditis elegans [Koryakov 2024]
- histone H3K9 methyltransferase; Mus musculus [Ueshima 2022]
- histone lysine; Mus musculus [Rapone 2023]
- histone methyltransferase SETDB1; Mus musculus [Li 2023]
- methyltransferase Setdb1; Mus musculus [Rapone 2023]
- SET domain bifurcated histone lysine methyltransferase 1; Homo sapiens [Prashanth 2024, Markouli 2021, Chandrasekaran 2024]
- SET-25; Caenorhabditis elegans [Koryakov 2024]
- SETDB1; Mus musculus, Homo sapiens [Hachiya 2016, Wang 2003, Yang 2002, Tachibana 2015, Fritsch 2010, Prashanth 2024, de Groot 2024, Hu 2023, Chandrasekaran 2024, Ueshima 2022, Kazerani 2024]
- SETDB1 protein methyltransferase; Homo sapiens [Markouli 2021]

References:
[Hachiya 2016] Hachiya, R.; Shiihashi, T.; Shirakawa, I.; Iwasaki, Y.; Matsumura, Y.; Oishi, Y.; Nakayama, Y.; Miyamoto, Y.; Manabe, I.; Ochi, K.; Tanaka, M.; Goda, N.; Sakai, J.; Suganami, T.; Ogawa, Y. The H3K9 methyltransferase Setdb1 regulates TLR4-mediated inflammatory responses in macrophages (2016), Sci. Rep., 6, 28845 .
[Wang 2003] Wang, H.; An, W.; Cao, R.; Xia, L.; Erdjument-Bromage, H.; Chatton, B.; Tempst, P.; Roeder, R.G.; Zhang, L. mAM facilitates conversion by ESET of dimethyl to trimethyl lysine 9 of histone H3 to cause transcriptional repression (2003), Mol. Cell, 12, 475-487 .
[Yang 2002] Yang, L.; Xia, L.; Wu, D.Y.; Wang, H.; Chansky, H.A.; Schubach, W.H.; Hickstein, D.D.; Zhang, Y. Molecular cloning of ESET, a novel histone H3-specific methyltransferase that interacts with ERG transcription factor (2002), Oncogene, 21, 148-152 .
[Price 2020] Price, A.J.; Manjegowda, M.C.; Kain, J.; Anandh, S.; Bochkis, I.M. Hdac3, Setdb1, and Kap1 mark H3K9me3/H3K14ac bivalent regions in young and aged liver (2020), Aging Cell, 19, e13092 .
[Tachibana 2015] Tachibana, K.; Gotoh, E.; Kawamata, N.; Ishimoto, K.; Uchihara, Y.; Iwanari, H.; Sugiyama, A.; Kawamura, T.; Mochizuki, Y.; Tanaka, T.; Sakai, J.; Hamakubo, T.; Kodama, T.; Doi, T. Analysis of the subcellular localization of the human histone methyltransferase SETDB1 (2015), Biochem. Biophys. Res. Commun., 465, 725-731.
[Liu 2017] Liu, T.; Chen, X.; Li, T.; Li, X.; Lyu, Y.; Fan, X.; Zhang, P.; Zeng, W. Histone methyltransferase SETDB1 maintains survival of mouse spermatogonial stem/progenitor cells via PTEN/AKT/FOXO1 pathway (2017), Biochim. Biophys. Acta, 1860, 1094-1102.
[Cao 2020] Cao, N.; Yu, Y.; Zhu, H.; Chen, M.; Chen, P.; Zhuo, M.; Mao, Y.; Li, L.; Zhao, Q.; Wu, M.; Ye, M. SETDB1 promotes the progression of colorectal cancer via epigenetically silencing p21 expression (2020), Cell Death Dis., 11, 351 .
[Fatima 2020] Fatima, A.; Irmak, D.; Noormohammadi, A.; Rinschen, M.M.; Das, A.; Leidecker, O.; Schindler, C.; Sanchez-Gaya, V.; Wagle, P.; Pokrzywa, W.; Hoppe, T.; Rada-Iglesias, A.; Vilchez, D. The ubiquitin-conjugating enzyme UBE2K determines neurogenic potential through histone H3 in human embryonic stem cells (2020), Commun. Biol., 3, 262 .
[Mochizuki 2018] Mochizuki, K.; Tando, Y.; Sekinaka, T.; Otsuka, K.; Hayashi, Y.; Kobayashi, H.; Kamio, A.; Ito-Matsuoka, Y.; Takehara, A.; Kono, T.; Osumi, N.; Matsui, Y. SETDB1 is essential for mouse primordial germ cell fate determination by ensuring BMP signaling (2018), Development, 145, dev164160 .
[Singh 2020] Singh, S.K.; Bahal, R.; Rasmussen, T.P. Evidence that miR-152-3p is a positive regulator of SETDB1-mediated H3K9 histone methylation and serves as a toggle between histone and DNA methylation (2020), Exp. Cell Res., 395, 112216 .
[Ogawa 2020] Ogawa, S.; Fukuda, A.; Matsumoto, Y.; Hanyu, Y.; Sono, M.; Fukunaga, Y.; Masuda, T.; Araki, O.; Nagao, M.; Yoshikawa, T.; Goto, N.; Hiramatsu, Y.; Tsuda, M.; Maruno, T.; Nakanishi, Y.; Hussein, M.S.; Tsuruyama, T.; Takaori, K.; Uemoto, S.; Seno, H. SETDB1 inhibits p53-mediated apoptosis and is required for formation of pancreatic ductal adenocarcinomas in mice (2020), Gastroenterology, 159, 682-696.e13.
[Cruz-Tapias 2019] Cruz-Tapias, P.; Robin, P.; Pontis, J.; Del Maestro, L.; Ait-Si-Ali, S. The H3K9 methylation writer SETDB1 and its reader MPP8 cooperate to silence satellite DNA repeats in mouse embryonic stem cells (2019), Genes (Basel), 10, 750 .
[Orouji 2019] Orouji, E.; Federico, A.; Larribere, L.; Novak, D.; Lipka, D.B.; Assenov, Y.; Sachindra, S.; Hueser, L.; Granados, K.; Gebhardt, C.; Plass, C.; Umansky, V.; Utikal, J. Histone methyltransferase SETDB1 contributes to melanoma tumorigenesis and serves as a new potential therapeutic target (2019), Int. J. Cancer, 145, 3462-3477.
[Lee 2020] Lee, S.; Lee, C.; Hwang, C.Y.; Kim, D.; Han, Y.; Hong, S.N.; Kim, S.H.; Cho, K.H. Network inference analysis identifies SETDB1 as a key regulator for reverting colorectal cancer cells into differentiated normal-like cells (2020), Mol. Cancer Res., 18, 118-129 .
[Fritsch 2010] Fritsch, L.; Robin, P.; Mathieu, J.R.; Souidi, M.; Hinaux, H.; Rougeulle, C.; Harel-Bellan, A.; Ameyar-Zazoua, M.; Ait-Si-Ali, S. A subset of the histone H3 lysine 9 methyltransferases Suv39h1, G9a, GLP, and SETDB1 participate in a multimeric complex (2010), Mol. Cell, 37, 46-56 .
[Kato 2018] Kato, M.; Takemoto, K.; Shinkai, Y. A somatic role for the histone methyltransferase Setdb1 in endogenous retrovirus silencing (2018), Nat. Commun., 9, 1683 .
[Jiang 2017] Jiang, Y.; Loh, Y.E.; Rajarajan, P.; Hirayama, T.; Liao, W.; Kassim, B.S.; Javidfar, B.; Hartley, B.J.; Kleofas, L.; Park, R.B.; Labonte, B.; Ho, S.M.; Chandrasekaran, S.; Do, C.; Ramirez, B.R.; Peter, C.J.; C W, J.T.; Safaie, B.M.; Morishita, H.; Roussos, P.; Nestler, E.J.; Schaefer, A.; Tycko, B.; Brennand, K. The methyltransferase SETDB1 regulates a large neuron-specific topological chromatin domain (2017), Nat. Genet., 49, 1239-1250 .
[Zeng 2019] Zeng, T.; Han, L.; Pierce, N.; Pfeifer, G.; Szabo, P. EHMT2 and SETDB1 protect the maternal pronucleus from 5mC oxidation (2019), Proc. Natl. Acad. Sci. USA, 166, 10834-10841.
[Koryakov 2024] Koryakov, D.E. Diversity and functional specialization of H3K9-specific histone methyltransferases (2024), Bioessays, 46, e2300163.
[Li 2023] Li, J.; Zheng, S.; Dong, Y.; Xu, H.; Zhu, Y.; Weng, J.; Sun, D.; Wang, S.; Xiao, L.; Jiang, Y. Histone methyltransferase SETDB1 regulates the development of cortical Htr3a-positive interneurons and mood behaviors (2023), Biol. Psychiatry, 93, 279-290.
[Prashanth 2024] Prashanth, S.; Radha Maniswami, R.; Rajajeyabalachandran, G.; Jegatheesan, S.K. SETDB1, an H3K9-specific methyltransferase An attractive epigenetic target to combat cancer (2024), Drug Discov. Today, 29, 103982.
[de Groot 2024] de Groot, A.P.; Nguyen, H.; Pouw, J.S.; Weersing, E.; Dethmers-Ausema, A.; de Haan, G. CBX7 inhibitors affect H3K9 methyltransferase-regulated gene repression in leukemic cells (2024), Exp. Hematol., 142, 104691.
[Hu 2023] Hu, L.; Cheng, Z.; Wu, L.; Luo, L.; Pan, P.; Li, S.; Jia, Q.; Yang, N.; Xu, B. Histone methyltransferase SETDB1 promotes osteogenic differentiation in osteoporosis by activating OTX2-mediated BMP-Smad and Wnt/beta-catenin pathways (2023), Hum. Cell, 36, 1373-1388.
[Rapone 2023] Rapone, R.; Del Maestro, L.; Bouyioukos, C.; Albini, S.; Cruz-Tapias, P.; Joliot, V.; Cosson, B.; Ait-Si-Ali, S. The cytoplasmic fraction of the histone lysine methyltransferase Setdb1 is essential for embryonic stem cells (2023), iScience, 26, 107386.
[Markouli 2021] Markouli, M.; Strepkos, D.; Piperi, C. Structure, activity and function of the SETDB1 protein methyltransferase (2021), Life, 11, 817.
[Chandrasekaran 2024] Chandrasekaran, T.T.; Choudalakis, M.; Bröhm, A.; Weirich, S.; Kouroukli, A.G.; Ammerpohl, O.; Rathert, P.; Bashtrykov, P.; Jeltsch, A. SETDB1 activity is globally directed by H3K14 acetylation via its triple tudor domain (2024), Nucleic Acids Res., 52, 13690-13705.
[Ueshima 2022] Ueshima, S.; Fang, J. Histone H3K9 methyltransferase SETDB1 augments invadopodia formation to promote tumor metastasis (2022), Oncogene, 41, 3370-3380.
[Kazerani 2024] Kazerani, M.; Cernilogar, F.; Pasquarella, A.; Hinterberger, M.; Nuber, A; Klein, L.; Schotta, G. Histone methyltransferase SETDB1 safeguards mouse fetal hematopoiesis by suppressing activation of cryptic enhancers (2024), Proc. Natl. Acad. Sci. USA, 121, e2409656121.